# xanthine permease XanP
KEGG ortholog K16345
Symbol: xanP

[Functional classification]
- KEGG Orthology (KO) > Brite Hierarchies > Protein families: signaling and cellular processes > Transporters
- Transporters > Other transporters > Electrochemical potential-driven transporters

[Genes in model organisms]
- Escherichia coli K-12 MG1655: xanP
- Pseudomonas aeruginosa PAO1: PA0166, PA0352

[Cross-references]
- COG: COG2233
- GO: 0042907
- TC: 2.A.40.4.2

[References]
- Karatza P and Frillingos S. Cloning and functional characterization of two bacterial members of the NAT/NCS2 family in Escherichia coli. Mol Membr Biol 22:251-61 (2005) doi:10.1080/09687860500092927
